Abcb7 (MGI:MGI:109533)
GO-CAM causal activity model. Organism: Mus musculus.

Annotated activities:
- Abcb7 acts causally upstream of or within intracellular iron ion homeostasis [mutant phenotype: PMID 16424901]
Other statements:
- Abcb7 (located in mitochondrial inner membrane) [high throughput direct assay: PMID 12865426]
- Abcb7 (located in mitochondrion (part of brain)) [high throughput direct assay: PMID 14651853]
- Abcb7 (located in mitochondrion (part of heart)) [high throughput direct assay: PMID 14651853]
- Abcb7 (located in mitochondrion (part of liver)) [high throughput direct assay: PMID 14651853]
- Abcb7 (located in mitochondrion (part of metanephros)) [high throughput direct assay: PMID 14651853]